Complex: Dync1i1-Snca complex
Species: Mus musculus
Database: CORUM
Cell line: Brain
Purification: coimmunoprecipitation
Reference: PMID 28634349

Subunits (2):
- Dync1i1 (dynein cytoplasmic 1 intermediate chain 1): Cytoplasmic dynein 1 intermediate chain 1
- Snca (synuclein, alpha): Alpha-synuclein
